Consequences of coordinate activation of RHOA and ROCK1 by HIFs
Hypoxia-inducible factors mediate coordinated RhoA-ROCK1 expression and signaling in breast cancer cells. Daniele M. Gilkes, et al. Proc Natl Acad Sci U S A. 2014 Jan 21;111(3):E384-E393. PMC3903228, Fig. 7

Consequences of coordinate activation of RHOA and ROCK1 by HIFs. Schematic diagram of hypoxia-induced and HIF-regulated RhoA/ROCK1 expression, which inhibits MYPT activity and increases MLC phosphorylation, leading to actin polymerization, cell motility, actin-myosin contractility, and the formation of focal adhesions which promote FAK activation. The pathways converge to promote cell motility, an essential step required for invasion and metastasis. Results from this study show that hypoxia promotes motility through the RhoA → ROCK1 signaling pathway. Blue: transcriptional regulation. Black: signaling mechanisms.

Automatic matches of the figure's words to Homo sapiens gene names (unchecked): MLC1, ACTA2, ROCK1, PTK2, PPP1R12A, ACTA1, ACTG2, ACTG1, ACTB, RHOA, ACTC1
